MNXR203013: reaction in the MetaNetX namespace

Reaction: 2 Fe(II)-[cytochrome c] (MNXM1090057) + farnesal (MNXM1368736) = 2 Fe(III)-[cytochrome c] (MNXM1090881) + farnesol (MNXM727076)
Not balanced or not checked.
Compounds:
- Fe(II)-[cytochrome c] (MNXM1090057; rheaG:10350)
- farnesal (MNXM1368736; chebi:24012), C15H24O, charge 0, SMILES CC(C)=CCCC(C)=CCCC(C)=CC=O
- Fe(III)-[cytochrome c] (MNXM1090881; rheaG:14399)
- farnesol (MNXM727076; chebi:28600), C15H26O, charge 0, SMILES CC(C)=CCCC(C)=CCCC(C)=CCO

The same reaction in each source database:
- Rhea 79359: farnesol + 2 Fe(III)-[cytochrome c] = farnesal + 2 Fe(II)-[cytochrome c] + 2 H(+)
